A compound

## Properties
* Formula: C10H8O6S2
* Exact mass: 287.9762
* Mol weight: 288.30

## Reactions
* this compound + Oxygen <=> 1,2-Dihydroxynaphthalene-6-sulfonate + Sulfite (R07682, EC 1.14.99.-)

## Pathways
* Naphthalene degradation (map00626)

This compound is 1,6-Naphthalenedisulfonic acid.
KEGG compound C16193

## Cross-references
* CAS: 525-37-1
* PubChem: 47205501
* ChEBI: 30891
* NIKKAJI: J6.649D
